Pathway figure: Complete genome reveals genetic repertoire and potential metabolic strategies involved in lignin degradation by environmental ligninolytic Klebsiella variicola P1CD1
Paper: Complete genome reveals genetic repertoire and potential metabolic strategies involved in lignin degradation by environmental ligninolytic Klebsiella variicola P1CD1. Amanda Oliveira dos Santos Melo-Nascimento, et al. PLoS One. 2020;15(12):e0243739. PMC7755216, F3

Caption: A—DyP gene activation with vanillin and syringaldehyde as the final products of peripheral pathways of lignin degradation via aldehyde dehydrogenase activity. A1 –The DyP activity via Mn2+ ion utilization, and A2 –The DyP activity via iron or veratryl alcohol utilization as mediators. B—Laccase activity via Cu1+ and oxygen utilization as an electron acceptor. C– β-etherase bond cleavage via alcohol dehydrogenase for the primary oxidation of glutathione. Red triangles represent peripheral intermediates, the gray pentagon represents the central intermediate of lignin degradation, and the color legend represents the activity associated with its respective metabolic pathway.
